1-octadecanoyl-N-(acetyl)-sphing-4-enine (cpd40673) in ModelSEED biochemistry

formula C38H73NO4, charge 0; SMILES CCCCCCCCCCCCC/C=C/[C@@H](O)[C@H](COC(=O)CCCCCCCCCCCCCCCCC)NC(C)=O; InChIKey GQVQVSKCUMRWET-PQCGLYSKSA-N

Synonyms: (2S,3R,4E)-2-acetamido-3-hydroxyoctadec-4-en-1-yl octadecanoate; (2S,3R,4E)-2-acetamido-3-hydroxyoctadec-4-en-1-yl stearate; 1-O-octadecanoyl-N-acetylsphingosine; 1-stearoyl-N-acetylsphingosine

ChEBI 76074

Formed in:
- 1-18:0-2-18:1-phosphatidylcholine + N-(acetyl)-sphing-4-enine <=> 2-(9Z-octadecenoyl)-sn-glycero-3-phosphocholine + 1-octadecanoyl-N-(acetyl)-sphing-4-enine (rxn50880)
- N-(acetyl)-sphing-4-enine + 1-(9Z)-octadecenoyl-2-octadecanoyl-sn-glycero-3-phosphocholine <=> 1-Oleoylglycerophosphocholine + 1-octadecanoyl-N-(acetyl)-sphing-4-enine (rxn50881)
- 1-18:0-2-18:2-phosphatidylcholine + N-(acetyl)-sphing-4-enine <=> 1-octadecanoyl-N-(acetyl)-sphing-4-enine + 2-(9Z,12Z-octadecadienoyl)-sn-glycero-3-phosphocholine (rxn54222)
- N-(acetyl)-sphing-4-enine + 1-octadecanoyl-2-(5Z,8Z,11Z,14Z-eicosatetraenoyl)-sn-glycero-3-phosphocholine <=> 1-octadecanoyl-N-(acetyl)-sphing-4-enine + 2-(5Z,8Z,11Z,14Z)-eicosatetraenoyl-sn-glycero-3-phosphocholine (rxn54224)
- 1-18:0-2-18:1-phosphatidylserine + N-(acetyl)-sphing-4-enine <=> 1-octadecanoyl-N-(acetyl)-sphing-4-enine + 2-(9Z-octadecenoyl)-sn-glycero-3-phospho-L-serine (rxn54229)
- 1-octadecanoyl-2-(9Z-octadecenoyl)-sn-glycero-3-phospho-(1'-sn-glycerol) + N-(acetyl)-sphing-4-enine <=> 2-(9Z-octadecenoyl)-sn-glycero-3-phospho-(1'-sn-glycerol) + 1-octadecanoyl-N-(acetyl)-sphing-4-enine (rxn54230)